A lipid-related gene of Danio rerio (LIPID MAPS Proteome Database).

GO function: transferase activity, transferring acyl groups (IEA)
Domains: Phospholipid/glycerol acyltransferase

This is agpat3, 1-acylglycerol-3-phosphate O-acyltransferase 3 (Danio rerio).